Nucleotide metabolism/ other

Organism: Bacillus subtilis 168
Source: SubtiWiki functional category

Parent categories: Metabolism > Nucleotide metabolism

Genes and their functions:
- cdd (BSU_25300): pyrimidine interconversion
   product: cytidine deaminase
   EC: 3.5.4.5
   reaction: cytidine + H+ + H2O => NH4+ + uridine (according to UniProt); 2'-deoxycytidine + H+ + H2O => 2'-deoxyuridine + NH4+ (according to UniProt)
   cofactors: Zn2+ [PMID 10891079]
- ndk (BSU_22730): maintainance of an equilibrium between the concentrations of different nucleoside triphosphates
   product: nucleoside diphosphate kinase
   EC: 2.7.4.6
   reaction: 2'-deoxyribonucleoside 5'-diphosphate + ATP => 2'-deoxyribonucleoside 5'-triphosphate + ADP (according to UniProt); ribonucleoside 5'-diphosphate + ATP => ribonucleoside 5'-triphosphate + ADP (according to UniProt)
   modification: phosphorylation on Thr-92 AND Ser-123 [PMID 17218307]
- pbuE (BSU_05800): nucleotide metabolism
   product: putative hypoxanthine exporter
   localization: cell membrane (according to UniProt)
- ybbK (BSU_01720): detoxification of thiouracil
   product: thiouracil desulfurase
   reaction: 4-thiouracil => uracil + H2S [PMID 40139192]
- yjcG (BSU_11850): nucleotide metabolism
   product: 2´-CPDase
   reaction: hydrolyzes a 2´,3´-cyclic nucleotide, thereby producing a nucleotide with a 3´-phosphate [PMID 31422053]
- yncF (BSU_17660): nucleotide metabolism
   product: dUTPase
   EC: 3.6.1.23
   reaction: dUTP + H2O => diphosphate + dUMP + H+ (according to UniProt)
- yosS (BSU_20020): nucleotide metabolism
   product: dUTP diphosphatase
   reaction: dUTP + H2O => diphosphate + dUMP + H+ (according to UniProt)
- ypgQ (BSU_21890): degradation of excessive or abnormal nucleotides
   product: Mn2+-dependent pyrophosphohydrolase
   cofactors: Mn2+ [PMID 27062940]
- ytlP (BSU_29960): nucleotide metabolism
   product: putative 2´-CPDase
   reaction: H2O + RNA(n)-2',3'-cyclic phosphate => H+ + RNA(n)-2'- phosphate (according to UniProt)
